C1QTNF9-AS1 (Homo sapiens): relations recorded in Comparative Toxicogenomics Database

C1QTNF9-AS1 is affected by sodium arsenite [PMID 25879800].